Category: Reflex, Anal, Absent
Organism: Homo sapiens
Source: DisGeNet, disease

Members (5):
1. ABAT, ATXN7, CHRNB2, PMP22, TTPA